Pathway: L-isoleucine biosynthesis
Organism: Buchnera aphidicola subsp. Diuraphis noxia

Class: Amino-acid biosynthesis

Sub-pathway: L-isoleucine from 2-oxobutanoate
Step 2 of 4: Ketol-acid reductoisomerase (NADP(+)), gene ilvC, UniProt Q9RQ55, EC 1.1.1.86
  (2R)-2,3-dihydroxy-3-methylbutanoate + NADP(+) = (2S)-2-acetolactate + NADPH + H(+) [RHEA:22068]
  (2R,3R)-2,3-dihydroxy-3-methylpentanoate + NADP(+) = (S)-2-ethyl-2-hydroxy-3-oxobutanoate + NADPH + H(+) [RHEA:13493]
  Cofactors: Mg(2+)
  Evidence for the pathway: by sequence model
Step 3 of 4: Dihydroxy-acid dehydratase, gene ilvD, UniProt Q9RQ56, EC 4.2.1.9
  (2R)-2,3-dihydroxy-3-methylbutanoate => 3-methyl-2-oxobutanoate + H2O [RHEA:24809]
  (2R,3R)-2,3-dihydroxy-3-methylpentanoate => (S)-3-methyl-2-oxopentanoate + H2O [RHEA:27694]
  Cofactors: [2Fe-2S] cluster, Mg(2+)
  Function: Functions in the biosynthesis of branched-chain amino acids. Catalyzes the dehydration of (2R,3R)-2,3-dihydroxy-3-methylpentanoate (2,3-dihydroxy-3-methylvalerate) into 2-oxo-3-methylpentanoate (2-oxo-3-methylvalerate) and of (2R)-2,3-dihydroxy-3-methylbutanoate (2,3-dihydroxyisovalerate) into 2-oxo-3-methylbutanoate (2-oxoisovalerate), the penultimate precursor to L-isoleucine and L-valine, respectively.
  Evidence for the pathway: by sequence model
